latrunculin A
Rattus norvegicus, Comparative Toxicogenomics Database, MeSH C037067

Interactions in context:
- latrunculin A affects the reaction [FSCN1 protein inhibits the reaction [CTNNA1 protein affects the susceptibility to Cisplatin]] (PMID 27989596)
- latrunculin A affects the reaction [FSCN2 protein inhibits the reaction [CTNNA1 protein affects the susceptibility to Cisplatin]] (PMID 27989596)
